Relations of Homo sapiens COPS9 in Comparative Toxicogenomics Database, through Pathway Commons
Pathway Commons computed the links between genes from records about chemicals. Many just mean that two genes share a chemical or a treatment in the cited papers.

COPS9 has its expression controlled by INS [PMID 28628672].
COPS9 has its state changed by AQP7 [PMID 11972053, 32406909]; AQP9 [PMID 11972053, 19341753, 32406909]; AS3MT [PMID 28537708, 32406909]; CTSL [PMID 23968587, 32406909]; GSTO1 [PMID 16930657, 32406909]; PNP [PMID 12928150, 19248796, 32406909]; SLCO1B1 [PMID 16479312, 32406909].
COPS9 is affected by 3-isobutyl-1-methyl-7H-xanthine [PMID 28628672]; acrylamide [PMID 32763439]; aristolochic acid A [PMID 33212167]; arsenite(3-) [PMID 32406909]; benzo[a]pyrene [PMID 27901495]; bisphenol A [PMID 30903817]; bisphenol F [PMID 28628672]; copper(II) sulfate [PMID 19549813]; cyclosporin A [PMID 25562108]; dexamethasone [PMID 28628672]; doxorubicin [PMID 29803840]; indometacin [PMID 28628672]; ozone [PMID 35835166]; sodium arsenite [PMID 21457566, 29361514, 34032870]; valproic acid [PMID 23179753, 25979313, 29154799].
COPS9 is in a complex with G3BP1.